MNXR130917: chymase

Reaction: angiotensin I + H2O = His-Leu-Val + angiotensin II
Not balanced or not checked.
Compounds:
- angiotensin I (MNXM10710; chebi:147350), C62H89N17O14, charge 0, SMILES CC[C@H](C)[C@H](NC(=O)[C@H](CC1=CC=C(O)C=C1)NC(=O)[C@@H](NC(=O)[C@H](CCCNC(N)=[NH2+])NC(=O)[C@@H]([NH3+])CC(=O)[O-])C(C)C)C(=O)N[C@@H](CC1=CN=CN1)C(=O)N1CCC[C@H]1C(=O)N[C@@H](CC1=CC=CC=C1)C(=O)N[C@@H](CC1=CNC=N1)C(=O)N[C@@H](CC(C)C)C(=O)[O-]
- H2O (WATER; mnx:WATER), H2O, charge 0, SMILES [H]O[H]
- His-Leu-Val (MNXM167915; sabiorkM:27186)
- angiotensin II (MNXM3036; chebi:58506), C50H71N13O12, charge 0, SMILES CC[C@H](C)[C@H](NC(=O)[C@H](CC1=CC=C(O)C=C1)NC(=O)[C@@H](NC(=O)[C@H](CCCNC(N)=[NH2+])NC(=O)[C@@H]([NH3+])CC(=O)[O-])C(C)C)C(=O)N[C@@H](CC1=CN=CN1)C(=O)N1CCC[C@H]1C(=O)N[C@@H](CC1=CC=CC=C1)C(=O)[O-]
EC numbers: 3.4.21.39 (chymase)

The same reaction in each source database:
- SABIO-RK 11922: H2O + Angiotensin I = Angiotensin II + His-Leu-Val
